6-Oxo-2-hydroxycyclohexane-1-carboxyl-CoA (cpd06717) in ModelSEED biochemistry

formula C28H40N7O19P3S, charge -4, mass 904.0; SMILES CC(C)(COP(=O)([O-])OP(=O)([O-])OC[C@H]1O[C@@H](n2cnc3c(N)ncnc32)[C@H](O)[C@@H]1OP(=O)([O-])[O-])[C@@H](O)C(=O)NCCC(=O)NCCSC(=O)C1C(=O)CCCC1O; InChIKey XUJOIUADEGVEIA-SOAMHPODSA-J

Synonyms: 2-Hydroxy-6-oxocyclohexane-1-carbonyl-CoA; 2-hydroxy-6-oxocyclohexane-1-carbonyl-CoA; 2-hydroxy-6-oxocyclohexane-1-carbonyl-coenzyme A(4-); 3'-phosphonatoadenosine 5'-{3-[(3R)-3-hydroxy-4-{[3-({2-[(2-hydroxy-6-oxocyclohexane-1-carbonyl)sulfanyl]ethyl}amino)-3-oxopropyl]amino}-2,2-dimethyl-4-oxobutyl] diphosphate}

KEGG C09825; MetaCyc CPD-15900; ChEBI 76527

Formed in:
- 2,6-Dihydroxycyclohexane-1-carboxyl-CoA + A <=> 6-Oxo-2-hydroxycyclohexane-1-carboxyl-CoA + AH2 (rxn06939, EC 1.1.-.-)
Consumed in:
- H2O + 6-Oxo-2-hydroxycyclohexane-1-carboxyl-CoA <=> H+ + 3-Hydroxypimelyl-CoA (rxn03872, EC 3.1.2.-, 3.7.1.21)
- 6-Oxo-2-hydroxycyclohexane-1-carboxyl-CoA => H2O + 6-Ketoxycyclohex-1-ene-1-carboxyl-CoA (rxn40437)